MNXR157543: GDP-L-colitose synthase

Reaction: GDP-4-dehydro-3,6-dideoxy-alpha-D-mannose (MNXM1093013) + NADH (MNXM10) = GDP-beta-L-colitose (MNXM1093015) + NAD(+) (MNXM8)
Not balanced or not checked.

The same reaction in each source database:
- BiGG GDPCOLS (GDP-L-colitose synthase): Nicotinamide adenine dinucleotide + GDP-beta-L-colitose = H+ + Nicotinamide adenine dinucleotide - reduced + GDP-4-dehydro-3,6-dideoxy-alpha-D-mannose
